Albireodelphin (cpd15070) in ModelSEED biochemistry

formula C42H46O25, charge 0, mass 949.0; SMILES O=C(C=Cc1ccc(O)c(O)c1)OC[C@H]1O[C@@H](Oc2cc([O-])cc3[o+]c(-c4cc(O)c(O)c(O[C@@H]5O[C@H](CO)[C@@H](O)[C@H](O)[C@H]5O)c4)c(O[C@@H]4O[C@H](CO)[C@@H](O)[C@H](O)[C@H]4O)cc23)[C@H](O)[C@@H](O)[C@@H]1O; InChIKey BIBNUKILYWNEFA-XQCSBWSISA-N

Synonyms: Delphinidin 3,3'-diglucoside 5-(6-caffeoyl)glucoside

KEGG C16354

Formed in:
- UDP-glucose + Delphinidin 3-glucoside 5-caffoyl-glucoside => UDP + H+ + Albireodelphin (rxn07713, EC 2.4.1.238)
Consumed in:
- Albireodelphin <=> Gentiodelphin (rxn07714, EC 2.3.1.-)
- 28 Albireodelphin <=> 25 Gentiodelphin (rxn31467)
- 8 Albireodelphin => 11 Gentiodelphin (rxn31527)